# hydromorphone
Type: chemical
Organism: Homo sapiens
Identifier: CHEBI:5790

Targets:
- hydromorphone (chemical) up-regulates the activity of OPRD1 by chemical activation. PMID 19282177
- hydromorphone (chemical) up-regulates the activity of OPRK1 by chemical activation. PMID 19282177
- hydromorphone (chemical) up-regulates the activity of OPRM1 by chemical activation. PMID 19282177